Regulon: HTCS_Ara-2 regulon
Species: Bacteroides dorei DSM 17855
Database: RegPrecise 3
Biological process: Arabinan utilization
Effector: Pectic galactan
Regulator family: [Other]
Regulator locus tag: BACDOR_04890
Regulog: HTCS_Ara-2 - Bacteroidaceae
Regulator type: Transcription factor
Regulation mode: activator (repressor)
Size: 5 genes in 1 operons
Method: comparative genomics reconstruction; positions are relative to the first gene's start codon

Regulated operons:
Operon BVU_0840-susC_Ara-6-susC_Ara-6-BVU_0843-abnX
  Site: TGCAAGATTT-(12)-TGCAAGATTT at -133 (score 9.8)
  BVU_0840 (BACDOR_04891): Conserved hypothetical protein, presumably involved in arabinogalactan utilization
  susC_Ara-6 (BACDOR_04892): TonB-dependent outer membrane transporter of arabinan oligosaccharides
  susC_Ara-6 (BACDOR_04893): Outer membrane polysaccharide binding protein for arabinan oligosaccharides
  BVU_0843 (BACDOR_04894): Predicted endo-beta-1,6-galactanase
  abnX (BACDOR_04895): Putabtive arabinosidase, GH30 family
